A KEGG ortholog group

Pathways:
* Cytosolic DNA-sensing pathway (map04623)

The ortholog described above: interferon-activable protein 202
KEGG ortholog K12971
Symbol: IFI202

Genes in model organisms:
* Mus musculus (house mouse): Ifi202b

References:
* Roberts TL et al. HIN-200 proteins regulate caspase activation in response to foreign cytoplasmic DNA. Science 323:1057-60 (2009) PMID:19131592
